# 5alpha,7beta,9alpha,10beta-tetraacetoxy-2alpha-benzoyloxytaxa-4(20),11-dien-13alpha-ol,[reduced NADPH---hemoprotein reductase]:oxygen oxidoreductase (oxetane ring forming)
KEGG reaction R13839

Equation:
5alpha,7beta,9alpha,10beta-Tetraacetoxy-2alpha-benzoyloxytaxa-4(20),11-dien-13alpha-ol + [Reduced NADPH---hemoprotein reductase] + Oxygen <=> 4alpha,7beta,9alpha,10beta-Tetraacetoxy-2alpha-benzoyloxy-5beta,20-epoxytax-11-en-13alpha-ol + [Oxidized NADPH---hemoprotein reductase] + H2O

References:
* Liang F et al. Complete biosynthesis and production of paclitaxel in a plant host. Nat Chem Biol (2026) PMID:43073321
